Level of organisation: Cellular
Organ: blood
Component: process nitric oxide biosynthetic process (GO:0006809), object nitric oxide (CHEBI:16480), action decreased
Upstream events: KE4 : Uncoupling, eNOS; KE5 : Decrease, AKT/eNOS activity
Downstream events: KE7 : Impaired, Vasodilation
Taxa (evidence): Homo sapiens (high), Bos taurus (high), Mus musculus (high), Rattus norvegicus (high)
Life stages: All life stages (high)
Sex: Unspecific (high)

Name: KE6 : Depletion, Nitric Oxide
Key event 933, AOP-Wiki

Part of:
- Peptide Oxidation Leading to Hypertension (AOP 149, as key event)

How it works:
Nitric oxide (NO), constitutively produced by endothelial nitric oxide synthase (eNOS), is an important regulator of vascular homeostasis. Endothelial-derived NO promotes vasodilation and protects against atherogenesis through the inhibition of vascular smooth muscle cell proliferation and migration, platelet aggregation and adhesion, and leukocyte adherence. Its effects have an influence on vascular resistance, blood pressure, vascular remodeling and angiogenesis (Luo et al., 2000). Dysfunctional eNOS as a result of eNOS uncoupling leads to a decrease or loss of NO bioavailability and an elevation of superoxide production (Crabtree et al., 2009). The imbalance of NO and superoxide is associated with many disorders, such as hypertension, atherosclerosis, hypercholesterolemia, and diabetes mellitus.

How it is measured or detected:
NO production can be measured through the conversion of L-arginine to L-citrulline (de Bono et al., 2007) , in situ fluorescent signal detection with fluorescent indicator DAF-2 DA (Itoh et al., 2000; Nagata et al., 1999; Qiu et al., 2001), EPR spin-trapping (Xia et al., 2000), and the determination of total nitrate and nitrite concentration (Crabtree et al., 2009; Du et al., 2013).

Taxonomic applicability:
NO depletion was observed in humans, cows, mice and rats (Chen et al., 2010; Crabtree et al., 2009; De Pascali et al., 2014; Du et al., 2013; Jayaram et al., 2015).

References:
de Bono, J.P., Warrick, N., Bendall, J.K., Channon, K.M., and Alp, N.J. (2007). Radiochemical HPLC detection of arginine metabolism: Measurement of nitric oxide synthesis and arginase activity in vascular tissue. Nitric Oxide 16, 1–9.
Chen, X., Xu, J., Feng, Z., Fan, M., Han, J., and Yang, Z. (2010). Simvastatin combined with nifedipine enhances endothelial cell protection by inhibiting ROS generation and activating Akt phosphorylation. Acta Pharmacol. Sin. 31, 813–820.
Crabtree, M.J., Tatham, A.L., Al-Wakeel, Y., Warrick, N., Hale, A.B., Cai, S., Channon, K.M., and Alp, N.J. (2009). Quantitative regulation of intracellular endothelial nitric-oxide synthase (eNOS) coupling by both tetrahydrobiopterin-eNOS stoichiometry and biopterin redox status: insights from cells with tet-regulated GTP cyclohydrolase I expression. J. Biol. Chem. 284, 1136–1144.
De Pascali, F., Hemann, C., Samons, K., Chen, C.-A., and Zweier, J.L. (2014). Hypoxia and reoxygenation induce endothelial nitric oxide synthase uncoupling in endothelial cells through tetrahydrobiopterin depletion and S-glutathionylation. Biochemistry (Mosc.) 53, 3679–3688.
Du, Y., Navab, M., Shen, M., Hill, J., Pakbin, P., Sioutas, C., Hsiai, T.K., and Li, R. (2013). Ambient ultrafine particles reduce endothelial nitric oxide production via S-glutathionylation of eNOS. Biochem. Biophys. Res. Commun. 436, 462–466.
Dumitrescu, C., Biondi, R., Xia, Y., Cardounel, A.J., Druhan, L.J., Ambrosio, G., and Zweier, J.L. (2007). Myocardial ischemia results in tetrahydrobiopterin (BH4) oxidation with impaired endothelial function ameliorated by BH4. Proc. Natl. Acad. Sci. U. S. A. 104, 15081–15086.
Itoh, Y., Ma, F.H., Hoshi, H., Oka, M., Noda, K., Ukai, Y., Kojima, H., Nagano, T., and Toda, N. (2000). Determination and bioimaging method for nitric oxide in biological specimens by diaminofluorescein fluorometry. Anal. Biochem. 287, 203–209.
Jayaram, R., Goodfellow, N., Zhang, M.H., Reilly, S., Crabtree, M., De Silva, R., Sayeed, R., and Casadei, B. (2015). Molecular mechanisms of myocardial nitroso-redox imbalance during on-pump cardiac surgery. Lancet Lond. Engl. 385 Suppl 1, S49.
Luo, Z., Fujio, Y., Kureishi, Y., Rudic, R.D., Daumerie, G., Fulton, D., Sessa, W.C., and Walsh, K. (2000). Acute modulation of endothelial Akt/PKB activity alters nitric oxide–dependent vasomotor activity in vivo. J. Clin. Invest. 106, 493–499.
Nagata, N., Momose, K., and Ishida, Y. (1999). Inhibitory effects of catecholamines and anti-oxidants on the fluorescence reaction of 4,5-diaminofluorescein, DAF-2, a novel indicator of nitric oxide. J. Biochem. (Tokyo) 125, 658–661.
Qiu, W., Kass, D.A., Hu, Q., and Ziegelstein, R.C. (2001). Determinants of shear stress-stimulated endothelial nitric oxide production assessed in real-time by 4,5-diaminofluorescein fluorescence. Biochem. Biophys. Res. Commun. 286, 328–335.
Xia, Y., Cardounel, A.J., Vanin, A.F., and Zweier, J.L. (2000). Electron paramagnetic resonance spectroscopy with N-methyl-D-glucamine dithiocarbamate iron complexes distinguishes nitric oxide and nitroxyl anion in a redox-dependent manner: applications in identifying nitrogen monoxide products from nitric oxide synthase. Free Radic. Biol. Med. 29, 793–797.